Intracellular Distribution of the Small GTPase Rho5 and Its Dimeric Guanidine Nucleotide Exchange Factor Dck1/Lmo1 Determine Their Function in Oxidative Stress Response
The Intracellular Distribution of the Small GTPase Rho5 and Its Dimeric Guanidine Nucleotide Exchange Factor Dck1/Lmo1 Determine Their Function in Oxidative Stress Response. Linnet Bischof, et al. Int J Mol Sci. 2022 Jul;23(14):7896. PMC9317549, F1

Proposed role of the intracellular distribution of Rho5 and its dimeric GEF Dck1/Lmo1 in the oxidative stress response. Rho5 is inactive in its GDP-bound and active in its GTP-bound state, which are interconverted by the help of a GTPase activating protein (GAP, Rgd2) and the dimeric GDP/GTP exchange factor (GEF, Dck1/Lmo1). Negative regulation (lines with bars) of the cell wall integrity pathway (CWI) and the high osmolarity glycerol pathway (HOG) is indicated for the active Rho5 associated with the plasma membrane by its lipid anchor (wavy line). A possible indirect effect of the CWI pathway on mitophagy and apoptosis (see discussion section) is symbolized by the dashed arrow. Dotted arrows show proposed routes of intracellular trafficking of the GTPase and its GEF subunits under different physiological conditions. Fusion constructs to confine Rho5 to either the plasma membrane through the CWI sensor Mid2, or to the mitochondrial outer membrane through the transmembrane domain (TMD) of Fis1, either directly or fused to a GFP nanobody (GFP-nb), constructed in this work are also indicated. Phenotypes regarding oxidative stress response are highlighted in blue print.

Text mining of the figure suggests these Homo sapiens genes: LMO1, MID2, MTG1
